Hnf4aos mouse PMID:36242914
Organism: Mus musculus
Type: Gene Ontology causal activity model

Activities in causal order:
1. activity of Hnf4aos [mutant phenotype: PMID 36242914]
   is causally upstream of or within liver development [mutant phenotype: PMID 36242914]

2. activity of Hnf4aos [mutant phenotype: PMID 36242914]
   is causally upstream of or within step 3 (response to wounding) [mutant phenotype: PMID 36242914]

3. response to wounding
   occurs in: liver [PMID 36242914]

4. activity of Hnf4aos [mutant phenotype: PMID 36242914]
   is causally upstream of or within step 5 (inflammatory response) [mutant phenotype: PMID 36242914]

5. inflammatory response
   occurs in: liver [PMID 36242914]

6. activity of Hnf4aos [mutant phenotype: PMID 36242914]
   is causally upstream of or within step 7 (cell death) [mutant phenotype: PMID 36242914]

7. cell death
   occurs in: liver [PMID 36242914]

8. activity of Hnf4aos [mutant phenotype: PMID 36242914]
   is causally upstream of or within reactive oxygen species metabolic process [mutant phenotype: PMID 36242914]

9. activity of Hnf4aos [mutant phenotype: PMID 36242914]
   is causally upstream of or within step 10 (gene expression) [mutant phenotype: PMID 36242914]

10. gene expression
   occurs in: liver [PMID 36242914]

11. activity of Hnf4aos [mutant phenotype: PMID 36242914]
   is causally upstream of or within mRNA stabilization [mutant phenotype: PMID 36242914]

Gene products: Hnf4aos